Organism: Homo sapiens

Regulation collected from pathway and interaction resources:
- E2F4 (Transcription factor E2F4) regulates transcription of [this gene product] [HTRIdb; PMID 17531812]

Intercellular roles and location: cell surface, extracellular, plasma membrane, receptor regulator, transmembrane, transmembrane predicted

Target: LYPD1
Identifier: Q8N2G4
Protein name: Ly6/PLAUR domain-containing protein 1